Reaction: NARP-MONOMER + PHOSPHO-NARX = NARX-MONOMER + PHOSPHO-NARP
Not balanced or not checked.
Compounds:
- NARP-MONOMER (MNXM588041; seedM:cpd29418)
- PHOSPHO-NARX (MNXM680538; seedM:cpd29512)
- NARX-MONOMER (MNXM588043; seedM:cpd29420)
- PHOSPHO-NARP (MNXM680536; seedM:cpd29510)

The same reaction in each source database:
- ModelSEED: NARP-MONOMER + PHOSPHO-NARX = NARX-MONOMER + PHOSPHO-NARP

Names: NARPX-RXN.c

Source identifiers: ModelSEED rxn28029
MetaNetX MNXR178173
